# Ribosomal protein S6 kinase alpha-5 (RPS6KA5, UniProt O75582)

Organism: Homo sapiens
EC: 2.7.11.1

## Regulation
Mitogen-activated protein kinase activates (+) Ribosomal protein S6 kinase alpha-5
Mitogen-activated protein kinase 14 with Magnesium activates (+) Ribosomal protein S6 kinase alpha-5
Ribosomal protein S6 kinase alpha-5 activates (+) Non-histone chromosomal protein HMG-14
Ribosomal protein S6 kinase alpha-5 activates (+) Cyclic AMP-responsive element-binding protein 1
Ribosomal protein S6 kinase alpha-5 activates (+) Histone H3

## Function
Serine/threonine kinase required for the mitogen or stress-induced phosphorylation of the transcription factors CREB (cAMP response element-binding protein) and ATF1 (activating transcription factor-1). Essential role in the control of RELA transcriptional activity in response to TNF. Directly represses transcription via phosphorylation of 'Ser-1' of histone H2A. Phosphorylates 'Ser-10' of histone H3 in response to mitogenics, stress stimuli and epidemal growth-factor (EGF), which results in the transcriptional activation of several immediate early genes, including proto-oncogenes c-fos/FOS and c-jun/JUN. May also phosphorylate 'Ser-28' of histone H3. Mediates the mitogen- and stress-induced phosphorylation of high mobility group protein 14 (HMG-14)